# CDH2 mutation
KEGG variant 1000v1, Homo sapiens
Type: Loss of function
Gene: CDH2  cadherin-2 isoform 1 preproprotein

Variations:
* mutations; OmimVar: 114020

Networks:
* Cadherin signaling (nt06549)

Diseases:
* Arrhythmogenic right ventricular cardiomyopathy (H00293)
* Attention deficit hyperactivity disorder (ADHD) (H01895)
* Agenesis of corpus callosum, cardiac, ocular, and genital syndrome (H02508)

References:
* Mayosi BM et al. Identification of Cadherin 2 (CDH2) Mutations in Arrhythmogenic Right Ventricular Cardiomyopathy. Circ Cardiovasc Genet 10:e001605 (2017) doi:10.1161/CIRCGENETICS.116.001605
* Halperin D et al. CDH2 mutation affecting N-cadherin function causes attention-deficit hyperactivity disorder in humans and mice. Nat Commun 12:6187 (2021) doi:10.1038/s41467-021-26426-1
* Accogli A et al. De Novo Pathogenic Variants in N-cadherin Cause a Syndromic Neurodevelopmental Disorder with Corpus Collosum, Axon, Cardiac, Ocular, and Genital Defects. Am J Hum Genet 105:854-868 (2019) doi:10.1016/j.ajhg.2019.09.005
